# ATP + (R)-Lipoate <=> Diphosphate + Lipoyl-AMP
KEGG reaction R07770

[Equation]
ATP + (R)-Lipoate <=> Diphosphate + Lipoyl-AMP

[Compounds]
  ATP (C00002, C10H16N5O13P3)
  Diphosphate (C00013, H4P2O7)
  Lipoyl-AMP (C16238, C18H26N5O8PS2)
  (R)-Lipoate (C16241, C8H14O2S2)

[Substrate-product pairs]
  Lipoyl-AMP / (R)-Lipoate (RC00043)

[Pathways]
  Lipoic acid metabolism (map00785)
  Metabolic pathways (map01100)

[Enzymes]
  lipoate---protein ligase (EC 6.3.1.20)

[Orthologs]
  lipoate---protein ligase (lplA, lplJ, K03800): E. coli lplA
  medium-chain acyl-CoA ligase / lipoate-activating enzyme (ACSM1, LAE, K23756): human ACSM1

[Cross-references]
  RHEA: 12916
